MNXR163917: tRNA uracil 4-sulfurtransferase

Reaction: a uracil in tRNA (MNXM1089859) + a [ThiI sulfur-carrier protein]-S-sulfanyl-L-cysteine (MNXM147437) + 2 a reduced ferredoxin [iron-sulfur] cluster (MNXM169) + H(+) (MNXM1) + ATP (MNXM3) = a 4-thiouracil in tRNA (MNXM1101121) + diphosphate (MNXM11) + a [ThiI sulfur-carrier protein]-L-cysteine (MNXM12970) + 2 an oxidized ferredoxin [iron-sulfur] cluster (MNXM178) + AMP (MNXM728294)
Mass and charge balanced.
EC numbers: 2.8.1.4 (tRNA uracil 4-sulfurtransferase)

The same reaction in each source database:
- MetaCyc RXN-18388: a [ThiI sulfur-carrier protein]-S-sulfanyl-L-cysteine + a uracil in tRNA + ATP + 2 a reduced ferredoxin [iron-sulfur] cluster + H+ => a 4-thiouracil in tRNA + a [ThiI sulfur-carrier protein]-L-cysteine + AMP + diphosphate + 2 an oxidized ferredoxin [iron-sulfur] cluster
